Caption: (a) The L-arginine biosynthesis pathway in Mycobacterium tuberculosis. (b) M. tuberculosis L-arginine biosynthesis operon.
Paper: A fragment-based approach to assess the ligandability of ArgB, ArgC, ArgD and ArgF in the L-arginine biosynthetic pathway of Mycobacterium tuberculosis. Pooja Gupta, et al. Comput Struct Biotechnol J. 2021;19:3491-3506. PMC8220418, F1
Pathway figure: Fragment-based approach to assess the ligandability of ArgB, ArgC, ArgD and ArgF in the L-arginine biosynthetic pathway of Mycobacterium tuberculosis
